Organism: Escherichia coli str. K-12 substr. MG1655
Source: RegPrecise 3
Regulator type: RNA regulatory element
Size: 8 genes in 1 operons
Method: comparative genomics reconstruction; positions are relative to the first gene's start codon

Regulated operons:
- hisG-hisD-hisC-hisB-hisH-hisA-hisF-hisI. Element: CATCATCACCATCAT... at -169 (score 129.5). Genes: hisG (b2019): ATP phosphoribosyltransferase (EC 2.4.2.17); hisD (b2020): Histidinol dehydrogenase (EC 1.1.1.23); hisC (b2021): Histidinol-phosphate aminotransferase (EC 2.6.1.9); hisB (b2022): Histidinol-phosphatase (EC 3.1.3.15) / Imidazoleglycerol-phosphate dehydratase (EC 4.2.1.19); hisH (b2023): Imidazole glycerol phosphate synthase amidotransferase subunit (EC 2.4.2.-); hisA (b2024): Phosphoribosylformimino-5-aminoimidazole carboxamide ribotide isomerase (EC 5.3.1.16); hisF (b2025): Imidazole glycerol phosphate synthase cyclase subunit (EC 4.1.3.-); hisI (b2026): Phosphoribosyl-AMP cyclohydrolase (EC 3.5.4.19) / Phosphoribosyl-ATP pyrophosphatase (EC 3.6.1.31).

Regulon: His_leader regulon
Biological process: Histidine biosynthesis
Regulator family: RF00514
Regulog: His_leader - Enterobacteriales
